Relations of Homo sapiens ZAR1L in Comparative Toxicogenomics Database, through Pathway Commons

ZAR1L is affected by benzo[a]pyrene [PMID 27901495]; cadmium atom [PMID 35301059]; propanal [PMID 26079696]; sodium arsenite [PMID 34032870]; valproic acid [PMID 29154799].